iUTI89_1310: Glycerophospholipid Metabolism (part 2 of 2)
Organism: Escherichia coli UTI89
246 reactions and 24 genes.

- 2-Acyl-sn-glycero-3-phosphoglycerol (n-C18:1) + ATP + Octadecenoate (n-C18:1) -> AMP + Phosphatidylglycerol (dioctadec-11-enoyl, n-C18:1) + Diphosphate in the cytosol. 2-acyl-glycerophospho-glycerol acyltransferase (n-C18:1), encoded by aas. MetaNetX MNXR94777.
- Acetol cytosol + H+ + NADH -> (R)-Propane-1,2-diol + NAD+ in the cytosol. Aldose reductase (acetol), encoded by gldA. MetaNetX MNXR95790.
- Sn-Glycero-3-phosphocholine + H2O -> Choline + Glycerol 3-phosphate + H+ in the cytosol. Glycerophosphodiester phosphodiesterase (Glycerophosphocholine) (EC 3.1.4.46, 3.1.4.2), encoded by ugpQ. Rhea 16061, 16063; KEGG R01030; MetaNetX MNXR100410.
- Sn-Glycero-3-phosphocholine + H2O -> Choline + Glycerol 3-phosphate + H+ in the periplasm. Glycerophosphodiester phosphodiesterase (Glycerophosphocholine) (EC 3.1.4.46, 3.1.4.2), encoded by glpQ. Rhea 16061, 16063; KEGG R01030; MetaNetX MNXR100410.
- Glycerophosphoserine + H2O -> Glycerol 3-phosphate + H+ + L-Serine in the cytosol. Glycerophosphodiester phosphodiesterase (Glycerophosphoserine) (EC 3.1.4.46), encoded by ugpQ. Rhea 29877, 29875; MetaNetX MNXR100412.
- Glycerophosphoserine + H2O -> Glycerol 3-phosphate + H+ + L-Serine in the periplasm. Glycerophosphodiester phosphodiesterase (Glycerophosphoserine) (EC 3.1.4.46), encoded by glpQ. Rhea 29877, 29875; MetaNetX MNXR100412.
- Sn-Glycero-3-phospho-1-inositol + H2O -> Glycerol 3-phosphate + H+ + Myo-Inositol in the cytosol. Glycerophosphodiester phosphodiesterase (Glycerophosphoinositol) (EC 3.1.4.44), encoded by ugpQ. Rhea 16502, 16501; KEGG R01193; MetaNetX MNXR100414.
- Sn-Glycero-3-phospho-1-inositol + H2O -> Glycerol 3-phosphate + H+ + Myo-Inositol in the periplasm. Glycerophosphodiester phosphodiesterase (Glycerophosphoinositol) (EC 3.1.4.44), encoded by glpQ. Rhea 16502, 16501; KEGG R01193; MetaNetX MNXR100414.
- 2-hexadecanoyl-sn-glycerol 3-phosphate + H2O -> Glycerol 3-phosphate + 2 H+ + Hexadecanoate (n-C16:0) in the cytosol. Lysophospholipase L2 (2-acylglycerophosphotidate, n-C16:0) (EC 3.1.1.5), encoded by pldB. MetaNetX MNXR101165.
- 2-hexadec-9-enoyl-sn-glycerol 3-phosphate + H2O -> Glycerol 3-phosphate + 2 H+ + Hexadecenoate (n-C16:1) in the cytosol. Lysophospholipase L2 (2-acylglycerophosphotidate, n-C16:1), encoded by pldB. MetaNetX MNXR101166.
- 2-octadecanoyl-sn-glycerol 3-phosphate + H2O -> Glycerol 3-phosphate + 2 H+ + Octadecanoate (n-C18:0) in the cytosol. Lysophospholipase L2 (2-acylglycerophosphotidate, n-C18:0) (EC 3.1.1.5), encoded by pldB. MetaNetX MNXR101167.
- 2-octadec-11-enoyl-sn-glycerol 3-phosphate + H2O -> Glycerol 3-phosphate + 2 H+ + Octadecenoate (n-C18:1) in the cytosol. Lysophospholipase L2 (2-acylglycerophosphotidate, n-C18:1), encoded by pldB. MetaNetX MNXR101168.
- 2-Acyl-sn-glycero-3-phosphoethanolamine (n-C12:0) + H2O -> Dodecanoate (n-C12:0) + Sn-Glycero-3-phosphoethanolamine + H+ in the cytosol. Lysophospholipase L2 (2-acylglycerophosphoethanolamine, n-C12:0), encoded by pldB. MetaNetX MNXR101183.
- 2-Acyl-sn-glycero-3-phosphoethanolamine (n-C14:0) + H2O -> Sn-Glycero-3-phosphoethanolamine + H+ + Tetradecanoate (n-C14:0) in the cytosol. Lysophospholipase L2 (2-acylglycerophosphoethanolamine, n-C14:0), encoded by pldB. MetaNetX MNXR101184.
- 2-Acyl-sn-glycero-3-phosphoethanolamine (n-C14:1) + H2O -> Sn-Glycero-3-phosphoethanolamine + H+ + Tetradecenoate (n-C14:1) in the cytosol. Lysophospholipase L2 (2-acylglycerophosphoethanolamine, n-C14:1), encoded by pldB. MetaNetX MNXR101185.
- 2-Acyl-sn-glycero-3-phosphoethanolamine (n-C16:0) + H2O -> Sn-Glycero-3-phosphoethanolamine + H+ + Hexadecanoate (n-C16:0) in the cytosol. Lysophospholipase L2 (2-acylglycerophosphoethanolamine, n-C16:0) (EC 3.1.1.5), encoded by pldB. MetaNetX MNXR101186.
- 2-dodecanoyl-sn-glycerol 3-phosphate + H2O -> Dodecanoate (n-C12:0) + Glycerol 3-phosphate + 2 H+ in the cytosol. Lysophospholipase L2 (2-acylglycerophosphotidate, n-C12:0) (EC 3.1.1.5), encoded by pldB. MetaNetX MNXR101162.
- 2-tetradecanoyl-sn-glycerol 3-phosphate + H2O -> Glycerol 3-phosphate + 2 H+ + Tetradecanoate (n-C14:0) in the cytosol. Lysophospholipase L2 (2-acylglycerophosphotidate, n-C14:0) (EC 3.1.1.5), encoded by pldB. MetaNetX MNXR101163.
- 2-Acyl-sn-glycero-3-phosphoethanolamine (n-C16:1) + H2O -> Sn-Glycero-3-phosphoethanolamine + H+ + Hexadecenoate (n-C16:1) in the cytosol. Lysophospholipase L2 (2-acylglycerophosphoethanolamine, n-C16:1), encoded by pldB. MetaNetX MNXR101187.
- 2-tetradec-7-enoyl-sn-glycerol 3-phosphate + H2O -> Glycerol 3-phosphate + 2 H+ + Tetradecenoate (n-C14:1) in the cytosol. Lysophospholipase L2 (2-acylglycerophosphotidate, n-C14:1) (EC 3.1.1.5), encoded by pldB. MetaNetX MNXR101164.
- 2-Acyl-sn-glycero-3-phosphoethanolamine (n-C18:0) + H2O -> Sn-Glycero-3-phosphoethanolamine + H+ + Octadecanoate (n-C18:0) in the cytosol. Lysophospholipase L2 (2-acylglycerophosphoethanolamine, n-C18:0) (EC 3.1.1.5), encoded by pldB. MetaNetX MNXR101188.
- 2-Acyl-sn-glycero-3-phosphoethanolamine (n-C18:1) + H2O -> Sn-Glycero-3-phosphoethanolamine + H+ + Octadecenoate (n-C18:1) in the cytosol. Lysophospholipase L2 (2-acylglycerophosphoethanolamine, n-C18:1), encoded by pldB. MetaNetX MNXR101189.
- 2-Acyl-sn-glycero-3-phosphoglycerol (n-C12:0) + H2O -> Dodecanoate (n-C12:0) + Glycerophosphoglycerol + H+ in the cytosol. Lysophospholipase L2 (2-acylglycerophosphoglycerol, n-C12:0), encoded by pldB. MetaNetX MNXR101190.
- 2-Acyl-sn-glycero-3-phosphoglycerol (n-C14:0) + H2O -> Glycerophosphoglycerol + H+ + Tetradecanoate (n-C14:0) in the cytosol. Lysophospholipase L2 (2-acylglycerophosphoglycerol, n-C14:0), encoded by pldB. MetaNetX MNXR101191.
- 2-Acyl-sn-glycero-3-phosphoglycerol (n-C14:1) + H2O -> Glycerophosphoglycerol + H+ + Tetradecenoate (n-C14:1) in the cytosol. Lysophospholipase L2 (2-acylglycerophosphoglycerol, n-C14:1), encoded by pldB. MetaNetX MNXR101192.
- 2-Acyl-sn-glycero-3-phosphoglycerol (n-C16:0) + H2O -> Glycerophosphoglycerol + H+ + Hexadecanoate (n-C16:0) in the cytosol. Lysophospholipase L2 (2-acylglycerophosphoglycerol, n-C16:0), encoded by pldB. MetaNetX MNXR101193.
- 2-Acyl-sn-glycero-3-phosphoglycerol (n-C16:1) + H2O -> Glycerophosphoglycerol + H+ + Hexadecenoate (n-C16:1) in the cytosol. Lysophospholipase L2 (2-acylglycerophosphoglycerol, n-C16:1), encoded by pldB. MetaNetX MNXR101194.
- 2-Acyl-sn-glycero-3-phosphoglycerol (n-C18:0) + H2O -> Glycerophosphoglycerol + H+ + Octadecanoate (n-C18:0) in the cytosol. Lysophospholipase L2 (2-acylglycerophosphoglycerol, n-C18:0), encoded by pldB. MetaNetX MNXR101195.
- 2-Acyl-sn-glycero-3-phosphoglycerol (n-C18:1) + H2O -> Glycerophosphoglycerol + H+ + Octadecenoate (n-C18:1) in the cytosol. Lysophospholipase L2 (2-acylglycerophosphoglycerol, n-C18:1), encoded by pldB. MetaNetX MNXR101196.
- H2O + Phosphatidylglycerophosphate (didodecanoyl, n-C12:0) -> Phosphatidylglycerol (didodecanoyl, n-C12:0) + Phosphate in the periplasm. Phosphatidylglycerol phosphate phosphatase (periplasm, n-C14:0) (EC 3.1.3.27), encoded by pgpA or pgpB. MetaNetX MNXR102560.
- 2 Phosphatidylglycerol (didodecanoyl, n-C12:0) <-> Cardiolipin (tetradodecanoyl, n-C12:0) + Glycerol in the periplasm. Cardiolipin synthase (periplasmic, n-C12:0), encoded by ybhO or cls. MetaNetX MNXR96781.
- Cardiolipin (tetradodecanoyl, n-C12:0) + H2O -> H+ + 1,2-didodecanoyl-sn-glycerol 3-phosphate + Phosphatidylglycerol (didodecanoyl, n-C12:0) in the periplasm. Cardiolipin hydrolase (periplasm, n-C12:0), no gene assigned. MetaNetX MNXR96774.
- H2O + 1,2-didodecanoyl-sn-glycerol 3-phosphate -> 1,2-Diacyl-sn-glycerol (didodecanoyl, n-C12:0) + Phosphate in the periplasm. Phosphatidate phosphatase (periplasmic, n-C12:0), encoded by pgpB. MetaNetX MNXR102347.
- H2O + 1,2-didodecanoyl-sn-glycerol 3-phosphate -> 2-dodecanoyl-sn-glycerol 3-phosphate + Dodecanoate (n-C12:0) in the periplasm. Phospholipase A1 (phosphatidate, n-C12:0) (periplasm) (EC 3.1.1.32), encoded by pldA. MetaNetX MNXR102967.
- H2O + 1,2-didodecanoyl-sn-glycerol 3-phosphate -> 1-dodecanoyl-sn-glycerol 3-phosphate + Dodecanoate (n-C12:0) + H+ in the periplasm. Phospholipase A2 (phosphatidate, n-C12:0) (periplasm) (EC 3.1.1.4), encoded by pldA. MetaNetX MNXR102989.
- 1-dodecanoyl-sn-glycerol 3-phosphate + H2O -> Dodecanoate (n-C12:0) + Glycerol 3-phosphate + H+ in the periplasm. Lysophospholipase L1 (2-acylglycerophosphotidate, n-C12:0) (periplasm) (EC 3.1.1.5), encoded by tesA. MetaNetX MNXR101141.
- H2O + Phosphatidylglycerol (didodecanoyl, n-C12:0) -> 2-Acyl-sn-glycero-3-phosphoglycerol (n-C12:0) + Dodecanoate (n-C12:0) + H+ in the periplasm. Phospholipase A1 (phosphatidylglycerol, n-C12:0) (periplasm), encoded by pldA. MetaNetX MNXR102981.
- H2O + Phosphatidylglycerol (didodecanoyl, n-C12:0) -> 1-Acyl-sn-glycero-3-phosphoglycerol (n-C12:0) + Dodecanoate (n-C12:0) + H+ in the periplasm. Phospholipase A2 (phosphatidylglycerol, n-C12:0) (periplasm), encoded by pldA. MetaNetX MNXR103003.
- 1-Acyl-sn-glycero-3-phosphoglycerol (n-C12:0) + H2O -> Dodecanoate (n-C12:0) + Glycerophosphoglycerol + H+ in the periplasm. Lysophospholipase L1 (2-acylglycerophosphoglycerol, n-C12:0) (periplasm), encoded by tesA. MetaNetX MNXR101155.
- Glycerophosphoglycerol + H2O -> Glycerol 3-phosphate + Glycerol + H+ in the periplasm. Glycerophosphodiester phosphodiesterase (Glycerophosphoglycerol) (EC 3.1.4.46), encoded by glpQ. MetaNetX MNXR100413.
- 2 Phosphatidylglycerol (ditetradecanoyl, n-C14:0) <-> Cardiolipin (tetratetradecanoyl, n-C14:0) + Glycerol in the periplasm. Cardiolipin synthase (periplasmic, n-C14:0), encoded by cls or ybhO. MetaNetX MNXR96782.
- Cardiolipin (tetratetradecanoyl, n-C14:0) + H2O -> H+ + 1,2-ditetradecanoyl-sn-glycerol 3-phosphate + Phosphatidylglycerol (ditetradecanoyl, n-C14:0) in the periplasm. Cardiolipin hydrolase (periplasm, n-C14:0), no gene assigned. MetaNetX MNXR96775.
- H2O + 1,2-ditetradecanoyl-sn-glycerol 3-phosphate -> 1,2-Diacyl-sn-glycerol (ditetradecanoyl, n-C14:0) + Phosphate in the periplasm. Phosphatidate phosphatase (periplasmic, n-C14:0), encoded by pgpB. MetaNetX MNXR102348.
- H2O + 1,2-ditetradecanoyl-sn-glycerol 3-phosphate -> 2-tetradecanoyl-sn-glycerol 3-phosphate + Tetradecanoate (n-C14:0) in the periplasm. Phospholipase A1 (phosphatidate, n-C14:0) (periplasm) (EC 3.1.1.32), encoded by pldA. MetaNetX MNXR102968.
- H2O + 1,2-ditetradecanoyl-sn-glycerol 3-phosphate -> 1-tetradecanoyl-sn-glycerol 3-phosphate + H+ + Tetradecanoate (n-C14:0) in the periplasm. Phospholipase A2 (phosphatidate, n-C14:0) (periplasm) (EC 3.1.1.4), encoded by pldA. MetaNetX MNXR102990.
- 1-tetradecanoyl-sn-glycerol 3-phosphate + H2O -> Glycerol 3-phosphate + H+ + Tetradecanoate (n-C14:0) in the periplasm. Lysophospholipase L1 (2-acylglycerophosphotidate, n-C14:0) (periplasm) (EC 3.1.1.5), encoded by tesA. MetaNetX MNXR101142.
- H2O + Phosphatidylglycerol (ditetradecanoyl, n-C14:0) -> 2-Acyl-sn-glycero-3-phosphoglycerol (n-C14:0) + H+ + Tetradecanoate (n-C14:0) in the periplasm. Phospholipase A1 (phosphatidylglycerol, n-C14:0) (periplasm), encoded by pldA. MetaNetX MNXR102982.
- H2O + Phosphatidylglycerol (ditetradecanoyl, n-C14:0) -> 1-Acyl-sn-glycero-3-phosphoglycerol (n-C14:0) + H+ + Tetradecanoate (n-C14:0) in the periplasm. Phospholipase A2 (phosphatidylglycerol, n-C14:0) (periplasm), encoded by pldA. MetaNetX MNXR103004.
- 1-Acyl-sn-glycero-3-phosphoglycerol (n-C14:0) + H2O -> Glycerophosphoglycerol + H+ + Tetradecanoate (n-C14:0) in the periplasm. Lysophospholipase L1 (2-acylglycerophosphoglycerol, n-C14:0) (periplasm), encoded by tesA. MetaNetX MNXR101156.
- 2 Phosphatidylglycerol (ditetradec-7-enoyl, n-C14:1) <-> Cardiolipin (tetratetradec-7-enoyl, n-C14:1) + Glycerol in the periplasm. Cardiolipin synthase (periplasmic, n-C14:1), encoded by ybhO or cls. MetaNetX MNXR96783.
- Cardiolipin (tetratetradec-7-enoyl, n-C14:1) + H2O -> H+ + 1,2-ditetradec-7-enoyl-sn-glycerol 3-phosphate + Phosphatidylglycerol (ditetradec-7-enoyl, n-C14:1) in the periplasm. Cardiolipin hydrolase (periplasm, n-C14:1), no gene assigned. MetaNetX MNXR96776.
- H2O + 1,2-ditetradec-7-enoyl-sn-glycerol 3-phosphate -> 1,2-Diacyl-sn-glycerol (ditetradec-7-enoyl, n-C14:1) + Phosphate in the periplasm. Phosphatidate phosphatase (periplasmic, n-C14:1), encoded by pgpB. MetaNetX MNXR102349.
- H2O + 1,2-ditetradec-7-enoyl-sn-glycerol 3-phosphate -> 2-tetradec-7-enoyl-sn-glycerol 3-phosphate + Tetradecenoate (n-C14:1) in the periplasm. Phospholipase A1 (phosphatidate, n-C14:1) (periplasm) (EC 3.1.1.32), encoded by pldA. MetaNetX MNXR102969.
- H2O + 1,2-ditetradec-7-enoyl-sn-glycerol 3-phosphate -> 1-tetradec-7-enoyl-sn-glycerol 3-phosphate + H+ + Tetradecenoate (n-C14:1) in the periplasm. Phospholipase A2 (phosphatidate, n-C14:1) (periplasm) (EC 3.1.1.4), encoded by pldA. MetaNetX MNXR102991.
- 1-tetradec-7-enoyl-sn-glycerol 3-phosphate + H2O -> Glycerol 3-phosphate + H+ + Tetradecenoate (n-C14:1) in the periplasm. Lysophospholipase L1 (2-acylglycerophosphotidate, n-C14:1) (periplasm) (EC 3.1.1.5), encoded by tesA. MetaNetX MNXR101143.
- H2O + Phosphatidylglycerol (ditetradec-7-enoyl, n-C14:1) -> 2-Acyl-sn-glycero-3-phosphoglycerol (n-C14:1) + H+ + Tetradecenoate (n-C14:1) in the periplasm. Phospholipase A1 (phosphatidylglycerol, n-C14:1) (periplasm), encoded by pldA. MetaNetX MNXR102983.
- H2O + Phosphatidylglycerol (ditetradec-7-enoyl, n-C14:1) -> 1-Acyl-sn-glycero-3-phosphoglycerol (n-C14:1) + H+ + Tetradecenoate (n-C14:1) in the periplasm. Phospholipase A2 (phosphatidylglycerol, n-C14:1) (periplasm), encoded by pldA. MetaNetX MNXR103005.
- 1-Acyl-sn-glycero-3-phosphoglycerol (n-C14:1) + H2O -> Glycerophosphoglycerol + H+ + Tetradecenoate (n-C14:1) in the periplasm. Lysophospholipase L1 (2-acylglycerophosphoglycerol, n-C14:1) (periplasm), encoded by tesA. MetaNetX MNXR101157.
- 2 Phosphatidylglycerol (dihexadecanoyl, n-C16:0) <-> Cardiolipin (tetrahexadecanoyl, n-C16:0) + Glycerol in the periplasm. Cardiolipin synthase (periplasmic, n-C16:0), encoded by ybhO or cls. MetaNetX MNXR96784.
- Cardiolipin (tetrahexadecanoyl, n-C16:0) + H2O -> H+ + 1,2-dihexadecanoyl-sn-glycerol 3-phosphate + Phosphatidylglycerol (dihexadecanoyl, n-C16:0) in the periplasm. Cardiolipin hydrolase (periplasm, n-C16:0), no gene assigned. MetaNetX MNXR96777.
- H2O + 1,2-dihexadecanoyl-sn-glycerol 3-phosphate -> 1,2-Diacyl-sn-glycerol (dihexadecanoyl, n-C16:0) + Phosphate in the periplasm. Phosphatidate phosphatase (periplasmic, n-C16:0) (EC 3.1.3.4), encoded by pgpB. MetaNetX MNXR102350.
- H2O + 1,2-dihexadecanoyl-sn-glycerol 3-phosphate -> 2-hexadecanoyl-sn-glycerol 3-phosphate + Hexadecanoate (n-C16:0) in the periplasm. Phospholipase A1 (phosphatidate, n-C16:0) (periplasm) (EC 3.1.1.32), encoded by pldA. MetaNetX MNXR102970.
- H2O + 1,2-dihexadecanoyl-sn-glycerol 3-phosphate -> 1-hexadecanoyl-sn-glycerol 3-phosphate + H+ + Hexadecanoate (n-C16:0) in the periplasm. Phospholipase A2 (phosphatidate, n-C16:0) (periplasm) (EC 3.1.1.4), encoded by pldA. MetaNetX MNXR102992.
- 1-hexadecanoyl-sn-glycerol 3-phosphate + H2O -> Glycerol 3-phosphate + H+ + Hexadecanoate (n-C16:0) in the periplasm. Lysophospholipase L1 (2-acylglycerophosphotidate, n-C16:0) (periplasm) (EC 3.1.1.5), encoded by tesA. MetaNetX MNXR101144.
- H2O + Phosphatidylglycerol (dihexadecanoyl, n-C16:0) -> 2-Acyl-sn-glycero-3-phosphoglycerol (n-C16:0) + H+ + Hexadecanoate (n-C16:0) in the periplasm. Phospholipase A1 (phosphatidylglycerol, n-C16:0) (periplasm), encoded by pldA. MetaNetX MNXR102984.
- H2O + Phosphatidylglycerol (dihexadecanoyl, n-C16:0) -> 1-Acyl-sn-glycero-3-phosphoglycerol (n-C16:0) + H+ + Hexadecanoate (n-C16:0) in the periplasm. Phospholipase A2 (phosphatidylglycerol, n-C16:0) (periplasm), encoded by pldA. MetaNetX MNXR103006.
- 1-Acyl-sn-glycero-3-phosphoglycerol (n-C16:0) + H2O -> Glycerophosphoglycerol + H+ + Hexadecanoate (n-C16:0) in the periplasm. Lysophospholipase L1 (2-acylglycerophosphoglycerol, n-C16:0) (periplasm), encoded by tesA. MetaNetX MNXR101158.
- 2 Phosphatidylglycerol (dihexadec-9-enoyl, n-C16:1) <-> Cardiolipin (tetrahexadec-9-enoyl, n-C16:1) + Glycerol in the periplasm. Cardiolipin synthase (periplasmic, n-C16:1), encoded by cls or ybhO. MetaNetX MNXR96786.
- Cardiolipin (tetrahexadec-9-enoyl, n-C16:1) + H2O -> H+ + 1,2-dihexadec-9-enoyl-sn-glycerol 3-phosphate + Phosphatidylglycerol (dihexadec-9-enoyl, n-C16:1) in the periplasm. Cardiolipin hydrolase (periplasm, n-C16:1), no gene assigned. MetaNetX MNXR96778.
- H2O + 1,2-dihexadec-9-enoyl-sn-glycerol 3-phosphate -> 1,2-Diacyl-sn-glycerol (dihexadec-9-enoyl, n-C16:1) + Phosphate in the periplasm. Phosphatidate phosphatase (periplasmic, n-C16:1), encoded by pgpB. MetaNetX MNXR102353.
- H2O + 1,2-dihexadec-9-enoyl-sn-glycerol 3-phosphate -> 2-hexadec-9-enoyl-sn-glycerol 3-phosphate + Hexadecenoate (n-C16:1) in the periplasm. Phospholipase A1 (phosphatidate, n-C16:1) (periplasm), encoded by pldA. MetaNetX MNXR102971.
- H2O + 1,2-dihexadec-9-enoyl-sn-glycerol 3-phosphate -> 1-hexadec-9-enoyl-sn-glycerol 3-phosphate + H+ + Hexadecenoate (n-C16:1) in the periplasm. Phospholipase A2 (phosphatidate, n-C16:1) (periplasm), encoded by pldA. MetaNetX MNXR102993.
- 1-hexadec-9-enoyl-sn-glycerol 3-phosphate + H2O -> Glycerol 3-phosphate + H+ + Hexadecenoate (n-C16:1) in the periplasm. Lysophospholipase L1 (2-acylglycerophosphotidate, n-C16:1) (periplasm), encoded by tesA. MetaNetX MNXR101145.
- H2O + Phosphatidylglycerol (dihexadec-9-enoyl, n-C16:1) -> 2-Acyl-sn-glycero-3-phosphoglycerol (n-C16:1) + H+ + Hexadecenoate (n-C16:1) in the periplasm. Phospholipase A1 (phosphatidylglycerol, n-C16:1) (periplasm), encoded by pldA. MetaNetX MNXR102985.
- H2O + Phosphatidylglycerol (dihexadec-9-enoyl, n-C16:1) -> 1-Acyl-sn-glycero-3-phosphoglycerol (n-C16:1) + H+ + Hexadecenoate (n-C16:1) in the periplasm. Phospholipase A2 (phosphatidylglycerol, n-C16:1) (periplasm), encoded by pldA. MetaNetX MNXR103007.
- 1-Acyl-sn-glycero-3-phosphoglycerol (n-C16:1) + H2O -> Glycerophosphoglycerol + H+ + Hexadecenoate (n-C16:1) in the periplasm. Lysophospholipase L1 (2-acylglycerophosphoglycerol, n-C16:1) (periplasm), encoded by tesA. MetaNetX MNXR101159.
- 2 Phosphatidylglycerol (dioctadecanoyl, n-C18:0) <-> Cardiolipin (tetraoctadecanoyl, n-C18:0) + Glycerol in the periplasm. Cardiolipin synthase (periplasmic, n-C18:0), encoded by ybhO or cls. MetaNetX MNXR96787.
- Cardiolipin (tetraoctadecanoyl, n-C18:0) + H2O -> H+ + 1,2-dioctadecanoyl-sn-glycerol 3-phosphate + Phosphatidylglycerol (dioctadecanoyl, n-C18:0) in the periplasm. Cardiolipin hydrolase (periplasm, n-C18:0), no gene assigned. MetaNetX MNXR96779.
- H2O + 1,2-dioctadecanoyl-sn-glycerol 3-phosphate -> 1,2-Diacyl-sn-glycerol (dioctadecanoyl, n-C18:0) + Phosphate in the periplasm. Phosphatidate phosphatase (periplasmic, n-C18:0), encoded by pgpB. MetaNetX MNXR102354.
- H2O + 1,2-dioctadecanoyl-sn-glycerol 3-phosphate -> 2-octadecanoyl-sn-glycerol 3-phosphate + Octadecanoate (n-C18:0) in the periplasm. Phospholipase A1 (phosphatidate, n-C18:0) (periplasm) (EC 3.1.1.32), encoded by pldA. MetaNetX MNXR102972.
- H2O + 1,2-dioctadecanoyl-sn-glycerol 3-phosphate -> 1-octadecanoyl-sn-glycerol 3-phosphate + H+ + Octadecanoate (n-C18:0) in the periplasm. Phospholipase A2 (phosphatidate, n-C18:0) (periplasm) (EC 3.1.1.4), encoded by pldA. MetaNetX MNXR102994.
- 1-octadecanoyl-sn-glycerol 3-phosphate + H2O -> Glycerol 3-phosphate + H+ + Octadecanoate (n-C18:0) in the periplasm. Lysophospholipase L1 (2-acylglycerophosphotidate, n-C18:0) (periplasm) (EC 3.1.1.5), encoded by tesA. MetaNetX MNXR101146.
- H2O + Phosphatidylglycerol (dioctadecanoyl, n-C18:0) -> 2-Acyl-sn-glycero-3-phosphoglycerol (n-C18:0) + H+ + Octadecanoate (n-C18:0) in the periplasm. Phospholipase A1 (phosphatidylglycerol, n-C18:0) (periplasm), encoded by pldA. MetaNetX MNXR102986.
- H2O + Phosphatidylglycerol (dioctadecanoyl, n-C18:0) -> 1-Acyl-sn-glycero-3-phosphoglycerol (n-C18:0) + H+ + Octadecanoate (n-C18:0) in the periplasm. Phospholipase A2 (phosphatidylglycerol, n-C18:0) (periplasm), encoded by pldA. MetaNetX MNXR103008.
- 1-Acyl-sn-glycero-3-phosphoglycerol (n-C18:0) + H2O -> Glycerophosphoglycerol + H+ + Octadecanoate (n-C18:0) in the periplasm. Lysophospholipase L1 (2-acylglycerophosphoglycerol, n-C18:0) (periplasm), encoded by tesA. MetaNetX MNXR101160.
- 2 Phosphatidylglycerol (dioctadec-11-enoyl, n-C18:1) <-> Cardiolipin (tetraoctadec-11-enoyl, n-C18:1) + Glycerol in the periplasm. Cardiolipin synthase (periplasmic, n-C18:1), encoded by ybhO or cls. MetaNetX MNXR96788.
- Cardiolipin (tetraoctadec-11-enoyl, n-C18:1) + H2O -> H+ + 1,2-dioctadec-11-enoyl-sn-glycerol 3-phosphate + Phosphatidylglycerol (dioctadec-11-enoyl, n-C18:1) in the periplasm. Cardiolipin hydrolase (periplasm, n-C18:1), no gene assigned. MetaNetX MNXR96780.
- H2O + 1,2-dioctadec-11-enoyl-sn-glycerol 3-phosphate -> 1,2-Diacyl-sn-glycerol (dioctadec-11-enoyl, n-C18:1) + Phosphate in the periplasm. Phosphatidate phosphatase (periplasmic, n-C18:1), encoded by pgpB. MetaNetX MNXR102356.
- H2O + 1,2-dioctadec-11-enoyl-sn-glycerol 3-phosphate -> 2-octadec-11-enoyl-sn-glycerol 3-phosphate + Octadecenoate (n-C18:1) in the periplasm. Phospholipase A1 (phosphatidate, n-C18:1) (periplasm), encoded by pldA. MetaNetX MNXR102973.
- H2O + 1,2-dioctadec-11-enoyl-sn-glycerol 3-phosphate -> 1-octadec-11-enoyl-sn-glycerol 3-phosphate + H+ + Octadecenoate (n-C18:1) in the periplasm. Phospholipase A2 (phosphatidate, n-C18:1) (periplasm), encoded by pldA. MetaNetX MNXR102995.
- 1-octadec-11-enoyl-sn-glycerol 3-phosphate + H2O -> Glycerol 3-phosphate + H+ + Octadecenoate (n-C18:1) in the periplasm. Lysophospholipase L1 (2-acylglycerophosphotidate, n-C18:1) (periplasm), encoded by tesA. MetaNetX MNXR101147.
- H2O + Phosphatidylglycerol (dioctadec-11-enoyl, n-C18:1) -> 2-Acyl-sn-glycero-3-phosphoglycerol (n-C18:1) + H+ + Octadecenoate (n-C18:1) in the periplasm. Phospholipase A1 (phosphatidylglycerol, n-C18:1) (periplasm), encoded by pldA. MetaNetX MNXR102987.
- H2O + Phosphatidylglycerol (dioctadec-11-enoyl, n-C18:1) -> 1-Acyl-sn-glycero-3-phosphoglycerol (n-C18:1) + H+ + Octadecenoate (n-C18:1) in the periplasm. Phospholipase A2 (phosphatidylglycerol, n-C18:1) (periplasm), encoded by pldA. MetaNetX MNXR103009.
- 1-Acyl-sn-glycero-3-phosphoglycerol (n-C18:1) + H2O -> Glycerophosphoglycerol + H+ + Octadecenoate (n-C18:1) in the periplasm. Lysophospholipase L1 (2-acylglycerophosphoglycerol, n-C18:1) (periplasm), encoded by tesA. MetaNetX MNXR101161.
- H2O + Phosphatidylglycerophosphate (ditetradecanoyl, n-C14:0) -> Phosphatidylglycerol (ditetradecanoyl, n-C14:0) + Phosphate in the periplasm. Phosphatidylglycerol phosphate phosphatase (periplasm, n-C14:0), encoded by pgpA or pgpB. MetaNetX MNXR102561.
- H2O + Phosphatidylglycerophosphate (ditetradec-7-enoyl, n-C14:1) -> Phosphatidylglycerol (ditetradec-7-enoyl, n-C14:1) + Phosphate in the periplasm. Phosphatidylglycerol phosphate phosphatase (periplasm, n-C14:1), encoded by pgpA or pgpB. MetaNetX MNXR102562.
- H2O + Phosphatidylglycerophosphate (dihexadecanoyl, n-C16:0) -> Phosphatidylglycerol (dihexadecanoyl, n-C16:0) + Phosphate in the periplasm. Phosphatidylglycerol phosphate phosphatase (periplasm, n-C16:0) (EC 3.1.3.27), encoded by pgpA or pgpB. MetaNetX MNXR102563.
- H2O + Phosphatidylglycerophosphate (dihexadec-9-enoyl, n-C16:1) -> Phosphatidylglycerol (dihexadec-9-enoyl, n-C16:1) + Phosphate in the periplasm. Phosphatidylglycerol phosphate phosphatase (periplasm, n-C16:1) (EC 3.1.3.27), encoded by pgpA or pgpB. MetaNetX MNXR102565.
- H2O + Phosphatidylethanolamine (didodecanoyl, n-C12:0) -> 2-Acyl-sn-glycero-3-phosphoethanolamine (n-C12:0) + Dodecanoate (n-C12:0) + H+ in the periplasm. Phospholipase A1 (phosphatidylethanolamine, n-C12:0) (periplasm), encoded by pldA. MetaNetX MNXR102974.
- H2O + Phosphatidylethanolamine (ditetradecanoyl, n-C14:0) -> 2-Acyl-sn-glycero-3-phosphoethanolamine (n-C14:0) + H+ + Tetradecanoate (n-C14:0) in the periplasm. Phospholipase A1 (phosphatidylethanolamine, n-C14:0) (periplasm), encoded by pldA. MetaNetX MNXR102975.
- H2O + Phosphatidylglycerophosphate (dioctadecanoyl, n-C18:0) -> Phosphatidylglycerol (dioctadecanoyl, n-C18:0) + Phosphate in the periplasm. Phosphatidylglycerol phosphate phosphatase (periplasm, n-C18:0) (EC 3.1.3.27), encoded by pgpA or pgpB. MetaNetX MNXR102566.
- H2O + Phosphatidylethanolamine (ditetradec-7-enoyl, n-C14:1) -> 2-Acyl-sn-glycero-3-phosphoethanolamine (n-C14:1) + H+ + Tetradecenoate (n-C14:1) in the periplasm. Phospholipase A1 (phosphatidylethanolamine, n-C14:1) (periplasm), encoded by pldA. MetaNetX MNXR102976.
- H2O + Phosphatidylethanolamine (dihexadecanoyl, n-C16:0) -> 2-Acyl-sn-glycero-3-phosphoethanolamine (n-C16:0) + H+ + Hexadecanoate (n-C16:0) in the periplasm. Phospholipase A1 (phosphatidylethanolamine, n-C16:0) (periplasm) (EC 3.1.1.32), encoded by pldA. MetaNetX MNXR102977.
- H2O + Phosphatidylethanolamine (dihexadec-9enoyl, n-C16:1) -> 2-Acyl-sn-glycero-3-phosphoethanolamine (n-C16:1) + H+ + Hexadecenoate (n-C16:1) in the periplasm. Phospholipase A1 (phosphatidylethanolamine, n-C16:1) (periplasm), encoded by pldA. MetaNetX MNXR102978.
- H2O + Phosphatidylethanolamine (dioctadecanoyl, n-C18:0) -> 2-Acyl-sn-glycero-3-phosphoethanolamine (n-C18:0) + H+ + Octadecanoate (n-C18:0) in the periplasm. Phospholipase A1 (phosphatidylethanolamine, n-C18:0) (periplasm) (EC 3.1.1.32), encoded by pldA. MetaNetX MNXR102979.
- H2O + Phosphatidylethanolamine (dioctadec-11-enoyl, n-C18:1) -> 2-Acyl-sn-glycero-3-phosphoethanolamine (n-C18:1) + H+ + Octadecenoate (n-C18:1) in the periplasm. Phospholipase A1 (phosphatidylethanolamine, n-C18:1) (periplasm), encoded by pldA. MetaNetX MNXR102980.
- H2O + Phosphatidylglycerophosphate (dioctadec-11-enoyl, n-C18:1) -> Phosphatidylglycerol (dioctadec-11-enoyl, n-C18:1) + Phosphate in the periplasm. Phosphatidylglycerol phosphate phosphatase (periplasm, n-C18:1) (EC 3.1.3.27), encoded by pgpA or pgpB. MetaNetX MNXR102567.
- H2O + Phosphatidylethanolamine (didodecanoyl, n-C12:0) -> 1-Acyl-sn-glycero-3-phosphoethanolamine (n-C12:0) + Dodecanoate (n-C12:0) + H+ in the periplasm. Phospholipase A2 (phosphatidylethanolamine, n-C12:0) (periplasm), encoded by pldA. MetaNetX MNXR102996.
- 1-Acyl-sn-glycero-3-phosphoethanolamine (n-C12:0) + H2O -> Dodecanoate (n-C12:0) + Sn-Glycero-3-phosphoethanolamine + H+ in the periplasm. Lysophospholipase L1 (2-acylglycerophosphoethanolamine, n-C12:0) (periplasm), encoded by tesA. MetaNetX MNXR101148.
- Sn-Glycero-3-phosphoethanolamine + H2O -> Ethanolamine + Glycerol 3-phosphate + H+ in the periplasm. Glycerophosphodiester phosphodiesterase (Glycerophosphoethanolamine) (EC 3.1.4.46, 3.1.4.2), encoded by glpQ. Rhea 29320, 29322; KEGG R01470; MetaNetX MNXR100411.
- H2O + Phosphatidylethanolamine (ditetradecanoyl, n-C14:0) -> 1-Acyl-sn-glycero-3-phosphoethanolamine (n-C14:0) + H+ + Tetradecanoate (n-C14:0) in the periplasm. Phospholipase A2 (phosphatidylethanolamine, n-C14:0) (periplasm), encoded by pldA. MetaNetX MNXR102997.
- 1-Acyl-sn-glycero-3-phosphoethanolamine (n-C14:0) + H2O -> Sn-Glycero-3-phosphoethanolamine + H+ + Tetradecanoate (n-C14:0) in the periplasm. Lysophospholipase L1 (2-acylglycerophosphoethanolamine, n-C14:0) (periplasm), encoded by tesA. MetaNetX MNXR101149.
- H2O + Phosphatidylethanolamine (ditetradec-7-enoyl, n-C14:1) -> 1-Acyl-sn-glycero-3-phosphoethanolamine (n-C14:1) + H+ + Tetradecenoate (n-C14:1) in the periplasm. Phospholipase A2 (phosphatidylethanolamine, n-C14:1) (periplasm), encoded by pldA. MetaNetX MNXR102998.
- 1-Acyl-sn-glycero-3-phosphoethanolamine (n-C14:1) + H2O -> Sn-Glycero-3-phosphoethanolamine + H+ + Tetradecenoate (n-C14:1) in the periplasm. Lysophospholipase L1 (2-acylglycerophosphoethanolamine, n-C14:1) (periplasm), encoded by tesA. MetaNetX MNXR101150.
- H2O + Phosphatidylethanolamine (dihexadecanoyl, n-C16:0) -> 1-Acyl-sn-glycero-3-phosphoethanolamine (n-C16:0) + H+ + Hexadecanoate (n-C16:0) in the periplasm. Phospholipase A2 (phosphatidylethanolamine, n-C16:0) (periplasm), encoded by pldA. MetaNetX MNXR102999.
- 1-Acyl-sn-glycero-3-phosphoethanolamine (n-C16:0) + H2O -> Sn-Glycero-3-phosphoethanolamine + H+ + Hexadecanoate (n-C16:0) in the periplasm. Lysophospholipase L1 (2-acylglycerophosphoethanolamine, n-C16:0) (periplasm), encoded by tesA. Rhea 40891, 40893; MetaNetX MNXR101151.
- H2O + Phosphatidylethanolamine (dihexadec-9enoyl, n-C16:1) -> 1-Acyl-sn-glycero-3-phosphoethanolamine (n-C16:1) + H+ + Hexadecenoate (n-C16:1) in the periplasm. Phospholipase A2 (phosphatidylethanolamine, n-C16:1) (periplasm), encoded by pldA. MetaNetX MNXR103000.
- 1-Acyl-sn-glycero-3-phosphoethanolamine (n-C16:1) + H2O -> Sn-Glycero-3-phosphoethanolamine + H+ + Hexadecenoate (n-C16:1) in the periplasm. Lysophospholipase L1 (2-acylglycerophosphoethanolamine, n-C16:1) (periplasm), encoded by tesA. MetaNetX MNXR101152.
- H2O + Phosphatidylethanolamine (dioctadecanoyl, n-C18:0) -> 1-Acyl-sn-glycero-3-phosphoethanolamine (n-C18:0) + H+ + Octadecanoate (n-C18:0) in the periplasm. Phospholipase A2 (phosphatidylethanolamine, n-C18:0) (periplasm), encoded by pldA. MetaNetX MNXR143296.
- 1-Acyl-sn-glycero-3-phosphoethanolamine (n-C18:0) + H2O -> Sn-Glycero-3-phosphoethanolamine + H+ + Octadecanoate (n-C18:0) in the periplasm. Lysophospholipase L1 (2-acylglycerophosphoethanolamine, n-C18:0) (periplasm), encoded by tesA. MetaNetX MNXR143196.
- H2O + Phosphatidylethanolamine (dioctadec-11-enoyl, n-C18:1) -> 1-Acyl-sn-glycero-3-phosphoethanolamine (n-C18:1) + H+ + Octadecenoate (n-C18:1) in the periplasm. Phospholipase A2 (phosphatidylethanolamine, n-C18:1) (periplasm), encoded by pldA. MetaNetX MNXR103002.
- 1-Acyl-sn-glycero-3-phosphoethanolamine (n-C18:1) + H2O -> Sn-Glycero-3-phosphoethanolamine + H+ + Octadecenoate (n-C18:1) in the periplasm. Lysophospholipase L1 (2-acylglycerophosphoethanolamine, n-C18:1) (periplasm), encoded by tesA. MetaNetX MNXR101154.